Chlorplastic Serine (cpd30008) in ModelSEED biochemistry

Synonyms: Serine

Formed in:
- H2O + phosphoserine <=> Phosphate + Chlorplastic Serine (rxn33954, EC 3.1.3.3)
- ATP [inside] + L-Serine [inside] <=> ADP [inside] + Chlorplastic Serine [outside] (rxn34110)
Consumed in:
- Acetyl-CoA + Chlorplastic Serine <=> CoA + O-Acetyl-L-serine (rxn33958, EC 2.3.1.30)
- Tetrahydrofolate + Chlorplastic Serine <=> Glycine + 5-10-Methylenetetrahydrofolate (rxn33976, EC 2.1.2.1)
- ATP [inside] + Chlorplastic Serine [outside] <=> ADP [inside] + L-Serine [inside] (rxn34111)